SLC4A1: innate immunity interactions
Curated in InnateDB. Organism: Homo sapiens.

- GATA1 interacts with SLC4A1 (physical association; SLC4A1 dna). chromatin immunoprecipitation assay, lymphocyte, chronic myeloid leukemia cell line, PMID 28216155
- GATA2 interacts with SLC4A1 (physical association; GATA2 dna, SLC4A1 dna). chromatin immunoprecipitation assay, lymphocyte, chronic myeloid leukemia cell line, PMID 28216155
- Phosphorylation of SLC4A1 by Syk (phosphorylation; Syk as enzyme, SLC4A1 as enzyme target). in-gel kinase assay, B cell, B-cell lymphoma cell, PMID 8617742
- TAL1 interacts with SLC4A1 (physical association; SLC4A1 dna). chromatin immunoprecipitation assay, lymphocyte, chronic myeloid leukemia cell line, PMID 28216155
- ZFPM1 interacts with SLC4A1 (physical association; SLC4A1 dna). chromatin immunoprecipitation assay, lymphocyte, chronic myeloid leukemia cell line, PMID 28216155